Text mining of the figure suggests these Homo sapiens genes: MIR33B, MIR205, MCL1, MIR221, MIR4728, MIR503, MYBL1, FOXO3, IGF2, IRS1
Text mining of the figure suggests these Mus musculus genes: Mir205, Mcl1, Mir221, Mir503, Mybl1, Foxo3, Igf2, Irs1

Caption: Graphical summary of HER2-related pathway regulation by miRNAs involved in tumor formation, progression, metastasis, and therapy resistance. Aberrantly activated signaling pathways can lead to differently expressed miRNAs, causing the deregulation of their target mRNAs. For instance, miR-221/222 are activated downstream of HER2 and are able to directly target ER. HER2-activated FOXO3 also regulates the IGFR1 pathway by inducing the expression of miR-193-5p, miR-30-5p, and miR-128-3p. Vice versa, miRNAs can also regulate members of the HER family themselves, such as HER3, which is directly targeted by miR-205. This figure was created with BioRender.com.
Paper: The Role of MicroRNAs in HER2-Positive Breast Cancer: Where We Are and Future Prospective. Valentina Fogazzi, et al. Cancers (Basel). 2022 Nov;14(21):5326. PMC9657949, F1
Pathway figure: MicroRNAs in HER2-Positive Breast Cancer: Where We Are and Future Prospective
